Pathway: selenocysteinyl-tRNA(Sec) biosynthesis
Organism: Levilactobacillus brevis (strain ATCC 367 / BCRC 12310 / CIP 105137 / JCM 1170 / LMG 11437 / NCIMB 947 / NCTC 947) (Lactobacillus brevis)

Class: Aminoacyl-tRNA biosynthesis

Sub-pathway: L-seryl-tRNA(Sec) from L-serine and tRNA(Sec)
Step 1 of 1: Serine--tRNA ligase, gene serS (LVIS_1710), UniProt Q03PU5, EC 6.1.1.11
  tRNA(Ser) + L-serine + ATP = L-seryl-tRNA(Ser) + AMP + diphosphate + H(+) [RHEA:12292]
  tRNA(Sec) + L-serine + ATP = L-seryl-tRNA(Sec) + AMP + diphosphate + H(+) [RHEA:42580]
  Location: Cytoplasm
  Function: Catalyzes the attachment of serine to tRNA(Ser). Is also able to aminoacylate tRNA(Sec) with serine, to form the misacylated tRNA L-seryl-tRNA(Sec), which will be further converted into selenocysteinyl-tRNA(Sec).
  Evidence for the pathway: by sequence model
